microRNA-374a suppresses colon cancer progression by directly reducing CCND1 to inactivate the PI3K/AKT pathway
microRNA-374a suppresses colon cancer progression by directly reducing CCND1 to inactivate the PI3K/AKT pathway. Yiyu Chen, et al. Oncotarget. 2016 Jul 5;7(27):41306-41319. PMC5173061, F7

. Potential signaling pathway utilized by miR-374a to suppress proliferation, invasion and migration in colon cancer.

Automatic matches of the figure's words to Homo sapiens gene names (unchecked): AKT3, PIK3R6, MYC, PIK3R5, PIK3R4, PIK3CD, PIK3R3, SNAI1, PIK3CG, AKT2, AKT1, PIK3CA, PIK3CB
